Pathway figure: Lineage of Cytotoxic Innate Lymphocyte Differentiation
Paper: Tissue-Resident Cytotoxic Innate Lymphoid Cells in Tumor Immunosurveillance. Efstathios G. Stamatiades, et al. Semin Immunol. ;41:101269-101269. PMC6733035, Figure 1
Automatic matches of the figure's words to Homo sapiens gene names (unchecked): CILP, MT-TK, CDH1, IL15RA

Caption: A. The common innate lymphoid progenitor (CILP) gives rise to the natural killer (NK) and innate lymphoid cell (ILC) lineages. Downstream of the CILP, the common helper innate lymphoid cell progenitor (CHILP) gives rise to all helper ILCs but has lost NK cell potential. In the liver, ILCk are derived from PLZF-expressing ILCp. However, it remains to be determined whether ILCk are differentiated via a distinct pathway downstream of ILCp or converted from helper ILC. The identity of a NK-committed progenitor downstream of the CILP remains unclear. Tissue-resident NK cells may be converted from conventional NK cells but may also be derived from an earlier progenitor.B. Cytotoxic innate lymphocytes survey epithelial to detect cancer associated danger signals. They could sense malignancy via IL-15R and NKG2D-mediated signals, while the role of ECM cues and E-cadehrin-CD103 axis is less clear.
